EC 3.4.22.6: chymopapain

Other names: Papaya proteinase II
Class: Hydrolases (EC 3.-.-.-) > Acting on peptide bonds (peptidases) (EC 3.4.-.-) > Cysteine endopeptidases (EC 3.4.22.-)
Reaction catalysed:
- Specificity similar to that of papain
Comments:
- The major endopeptidase of papaya (Carica papaya) latex.
- It has multiple chromatographic forms.
- Belongs to peptidase family C1.
- Formerly EC 3.4.4.11.

Swiss-Prot proteins (1 in 1 organisms):
- Carica papaya (Papaya): P14080
